ZDB-PUB-200403-71
Organism: Danio rerio
Type: Gene Ontology causal activity model
Gene products: rbm24a

Activities:
1. activity of rbm24a [mutant phenotype: PMID 32170011]
   is causally upstream of or within lens fiber cell differentiation [mutant phenotype: PMID 32170011]

2. activity of rbm24a [mutant phenotype: PMID 32170011]
   is causally upstream of or within mRNA stabilization [mutant phenotype: PMID 32170011]

3. activity of rbm24a [mutant phenotype: PMID 32170011]
   part of: negative regulation of nuclear-transcribed mRNA poly(A) tail shortening [PMID 32170011]

4. RNA binding, enabled by rbm24a [direct assay: PMID 32170011]